Relations of Homo sapiens HCG18 in Comparative Toxicogenomics Database, through Pathway Commons

HCG18 is affected by Arsenic [PMID 25304211]; Arsenic Trioxide [PMID 15761015]; Copper [PMID 20971185]; benzo[a]pyrene [PMID 27901495]; bisphenol A [PMID 25047013]; cyclosporin A [PMID 27989131]; methylmercury chloride [PMID 28001369]; methylparaben [PMID 31745603]; phenylmercury acetate [PMID 26272509]; sunitinib [PMID 31533062]; valproic acid [PMID 25979313, 29154799].